A pathway in Rattus norvegicus.

How the pathway is wired (the order is not curated; it follows the arrows of the diagram):
1. Il18 leads to Ifng
2. Il18 -> Myog (transcription/translation) (dashed line)
3. Adam10 leads to Hbegf (dashed line)
4. Mstn inhibits proliferative response
5. Il1r1 acts on the receptor Il1a
6. Il1r1 -> Myog (transcription/translation)
7. (Vegfa, Cyr61 (Ccn1)) leads to angiogenesis
8. (Wdr1, Eif4e, Vegfa, Atf3, Jund, Cyr61 (Ccn1), Dusp14l1) leads to protein synthesis
9. Eif4ebp1 inhibits protein synthesis
10. Nr4a3 -> ? (transcription/translation)

Also drawn, without a connecting line: (Eif4e, Dusp14l1); (Atf3, Jund); Wdr1; Ankrd1; Zeb1

Members (20): Wdr1, Eif4ebp1, Il1r1, Nr4a3, Il1a, Ifng, Eif4e, Vegfa, Atf3, Zeb1, Jund, Mstn, Adam10, Ccn1, Ankrd1, Dusp14l1, Hbegf, Ifrd1, Myog, Il18

Pathway name: Hypertrophy model
Organism: Rattus norvegicus. WikiPathways WP442.
This pathway was inferred from Homo sapiens pathway WP516 (r94803)] with a 90.0% conversion rate.
Classified as: hypertrophic cardiomyopathy pathway; heart disease; disease pathway

Model of the effects of resistance exercise on gene regulation in human quadriceps muscle after an acute bout of isotonic exercise.

Diagram labels: HB-EGF correlated; Extracellular; correlate to all 4 MINOR probes; -698; -634; +296; +500; Nucleus
References:
- Zambon AC et al. (2003) Time- and exercise-dependent gene regulation in human skeletal muscle. Genome Biol. PMID 14519196